Linoleate metabolism in Homo sapiens
Subsystem of Recon3D, a genome-scale metabolic model of Homo sapiens, version 3.01. It holds 33 reactions and 58 genes.

1. Microsomal Epoxide Hydrolase (RE3259C), EC 3.3.2.9
   H2O + 9,10-Epoxyoctadecenoic acid (9(10)-EpOME) <-> 9,10-Hydroxyoctadec-12(Z)-Enoate  (cytosol)
   Genes: EPHX2
   Evidence: PMID 10933884

2. Glucuronosyltransferase (RE3261C), EC 2.4.1.17
   Uridine-5'-Diphosphate-Glucuronate + 9,10-Hydroxyoctadec-12(Z)-Enoate -> H+ + Uridine Diphosphate + 9-Hydroxy-10-O-D-Glucuronoside-12Z-Octadecenoate  (cytosol)
   Genes: UGT1A1
   Evidence: PMID 10933884

3. Glucuronosyltransferase (RE3265C), EC 2.4.1.17
   Uridine-5'-Diphosphate-Glucuronate + 9,10-Hydroxyoctadec-12(Z)-Enoate -> H+ + Uridine Diphosphate + 10-Hydroxy-Octadec-12Z-Enoate-9-Beta-D-Glucuronide  (cytosol)
   Genes: UGT1A1
   Evidence: PMID 10933884

4. RE3409 (RE3409C), EC 1.13.11.45
   Oxygen + Linoleate -> 11-Hydroperoxyoctadeca-9,12-Dienoic Acid  (cytosol)
   Evidence: PMID 11686005

5. RE3410C, EC 4.2.1.17
   9,10-12,13-Diepoxy-Octadecanoate -> H+ + 12,13-Epoxy-9-Alkoxy-10E-Octadecenoate  (cytosol)
   Evidence: PMID 11408659, 11686005

6. RE3408C, EC 3.1.2.2
   H+ + 12,13-Epoxy-9-Alkoxy-10E-Octadecenoate <-> Trans-4,5-Epoxy-2(E)-Decenal + Octanoate Radical  (cytosol)
   Evidence: PMID 11742529

7. HMR_2447, EC 3.1.2.14, 2.3.1.85
   12,13-Epoxy-9-Alkoxy-10E-Octadecenoate + Hydroxide Ion + Ferricytochrome C <-> 12,13-Epoxy-9-Hydroperoxy-10E-Octadecenoate + Ferrocytochrome C  (cytosol)

8. HMR_2443, EC 2.3.1.85
   13-L-Hydroperoxylinoleic Acid + Ferricytochrome C <-> H+ + 13-Oxy Radical-Octadecadienoate + Ferrocytochrome C  (cytosol)

9. RE3414C, EC 6.2.1.3
   13-Oxy Radical-Octadecadienoate <-> Pentyl Radical + 13-Oxo-9Z,11E-Tridecadienoate  (cytosol)
   Evidence: PMID 11742529

10. RE3415C, EC 1.2.1.3
   13-Oxy Radical-Octadecadienoate <-> 12,13-Epoxylinoleic Acid Radical  (cytosol)
   Evidence: PMID 11742529

11. RE3407C, EC 3.1.2.2
   Oxygen + L-Ascorbate + 12,13-Epoxylinoleic Acid Radical -> Monodehydroascorbate + 12,13-Epoxy-9-Hydroperoxy-10E-Octadecenoate  (cytosol)
   Evidence: PMID 11742529

12. RE3412C, EC 6.2.1.3
   Oxygen + 9,10-12,13-Diepoxy-Octadecanoate -> 1-Hydroperoxy-8-Carboxyoctyl 3,4-Epoxynon-(2E)-Enyl Ether  (cytosol)
   Evidence: PMID 11408659, 11686005

13. RE3417 (RE3417C), EC 1.2.1.3
   1-Hydroperoxy-8-Carboxyoctyl 3,4-Epoxynon-(2E)-Enyl Ether <-> 3 H+ + 3,4-Epoxynonanal + Azelaic Acid  (cytosol)
   Evidence: PMID 11408659, 11686005

14. RE3420 (RE3420C), EC 1.2.1.3
   1-Hydroperoxy-8-Carboxyoctyl 3,4-Epoxynon-(2E)-Enyl Ether <-> 5 H+ + 4-Oxo-2-Nonenal + Azelaic Acid  (cytosol)
   Evidence: PMID 11408659, 11686005

15. RE2346 (RE2346C)
   4-Hydroperoxy-2-Nonenal <-> H2O + 4-Oxo-2-Nonenal  (cytosol)
   Evidence: PMID 11408659, 11686005

16. RE3413 (RE3413C), EC 6.2.1.3
   4-Hydroxy-2-Nonenal <-> 3,4-Epoxynonanal  (cytosol)
   Evidence: PMID 11408659, 11686005

17. HMR_2437, EC 3.1.2.14, 2.3.1.85
   Oxygen + Linoleate -> (10E,12Z)-(9S)-9-Hydroperoxyoctadeca-10,12-Dienoic Acid  (cytosol)

18. Prostaglandin-Endoperoxide Synthase (HMR_2438), EC 1.14.99.1
   H+ + NADPH + (10E,12Z)-(9S)-9-Hydroperoxyoctadeca-10,12-Dienoic Acid <-> H2O + NADP+ + 9-Hydroxyoctadecadienoate  (cytosol)
   Genes: PTGS2 or PTGS1

19. Linoleate 13S-Lipoxygenase (HMR_2440), EC 1.13.11.12, 1.13.11.33
   Oxygen + Linoleate -> H+ + 13-L-Hydroperoxylinoleic Acid  (cytosol)
   Genes: ALOX15 or ALOX15B

20. RE3411 (RE3411C), EC 6.2.1.3
   H2O + H+ + 13-L-Hydroperoxylinoleic Acid <-> 4-Hydroperoxy-2-Nonenal + Nonanoic Acid  (cytosol)
   Evidence: PMID 11408659, 11686005

21. Glutathione Peroxidase (HMR_2441), EC 1.11.1.9
   2 H+ + NADPH + 13-L-Hydroperoxylinoleic Acid -> H2O + NADP+ + (9Z,11E)-(13S)-13-Hydroxyoctadeca-9,11-Dienoic Acid  (cytosol)
   Genes: GPX7 or PRDX6 or GPX8 or GPX4 or GPX2 or GPX6 or GPX3 or GPX5 or GPX1

22. Unspecific Monooxygenase (HMR_2456), EC 1.14.14.1
   Oxygen + H+ + NADPH + Linoleate -> H2O + NADP+ + 9,10-Epoxyoctadecenoic acid (9(10)-EpOME)  (endoplasmic reticulum)
   Genes: CYP3A43 or CYP2D6 or CYP3A5 or CYP2C18 or CYP2E1 or CYP2J2 or CYP19A1 or CYP1B1 or CYP2C9 or CYP2C8 or CYP1A1 or CYP1A2 or CYP4B1 or CYP2U1 or CYP3A4 or CYP3A7 or CYP2C19 or CYP2S1 or CYP4F11 or CYP4Z1 or CYP4F12 or CYP4X1 or CYP4F8 or CYP2B6 or CYP2F1 or CYP2A13 or CYP2A7 or CYP2A6

23. Microsomal Epoxide Hydrolase (RE3259R), EC 3.3.2.9
   H2O + 9,10-Epoxyoctadecenoic acid (9(10)-EpOME) <-> 9,10-Hydroxyoctadec-12(Z)-Enoate  (endoplasmic reticulum)
   Genes: EPHX1
   Evidence: PMID 10933884

24. Glucuronosyltransferase (RE3261R), EC 2.4.1.17
   Uridine-5'-Diphosphate-Glucuronate + 9,10-Hydroxyoctadec-12(Z)-Enoate -> H+ + Uridine Diphosphate + 9-Hydroxy-10-O-D-Glucuronoside-12Z-Octadecenoate  (endoplasmic reticulum)
   Genes: UGT1A9 or UGT2B11 or UGT2B17 or UGT2B4 or UGT2B7 or UGT1A6 or UGT1A4 or UGT1A3 or UGT1A5 or UGT2B10 or UGT2B15 or UGT2B28 or UGT1A7 or UGT1A10 or UGT1A1
   Evidence: PMID 10933884

25. Glucuronosyltransferase (RE3265R), EC 2.4.1.17
   Uridine-5'-Diphosphate-Glucuronate + 9,10-Hydroxyoctadec-12(Z)-Enoate -> H+ + Uridine Diphosphate + 10-Hydroxy-Octadec-12Z-Enoate-9-Beta-D-Glucuronide  (endoplasmic reticulum)
   Genes: UGT1A9 or UGT2B11 or UGT2B17 or UGT2B4 or UGT2B7 or UGT1A6 or UGT1A4 or UGT1A3 or UGT1A5 or UGT2B10 or UGT2B15 or UGT2B28 or UGT1A7 or UGT1A10 or UGT1A1
   Evidence: PMID 10933884

26. Unspecific Monooxygenase (HMR_2457), EC 1.14.14.1
   Oxygen + H+ + NADPH + Linoleate -> H2O + NADP+ + (9Z)-12,13-Epoxyoctadecenoic acid (12(13)-EpOME)  (cytosol)
   Genes: CYP3A43 or CYP2D6 or CYP3A5 or CYP2C18 or CYP2E1 or CYP2J2 or CYP19A1 or CYP1B1 or CYP2C9 or CYP2C8 or CYP1A1 or CYP1A2 or CYP4B1 or CYP2U1 or CYP3A4 or CYP3A7 or CYP2C19 or CYP2S1 or CYP4F11 or CYP4Z1 or CYP4F12 or CYP4X1 or CYP4F8 or CYP2B6 or CYP2F1 or CYP2A13 or CYP2A7 or CYP2A6

27. Microsomal Epoxide Hydrolase (RE3258C), EC 3.3.2.9
   H2O + (9Z)-12,13-Epoxyoctadecenoic acid (12(13)-EpOME) <-> 12,13-Hydroxyoctadec-9(Z)-Enoate  (cytosol)
   Genes: EPHX2
   Evidence: PMID 10933884

28. Glucuronosyltransferase (RE3260C), EC 2.4.1.17
   Uridine-5'-Diphosphate-Glucuronate + 12,13-Hydroxyoctadec-9(Z)-Enoate -> H+ + Uridine Diphosphate + 12-Hydroxy-13-O-D-Glucuronoside-Octadec-9Z-Enoate  (cytosol)
   Genes: UGT1A1
   Evidence: PMID 10933884

29. Glucuronosyltransferase (RE3264C), EC 2.4.1.17
   Uridine-5'-Diphosphate-Glucuronate + 12,13-Hydroxyoctadec-9(Z)-Enoate -> H+ + Uridine Diphosphate + 12-O-D-Glucuronoside-13-Hydroxyoctadec-9Z-Enoate  (cytosol)
   Genes: UGT1A1
   Evidence: PMID 10933884

30. Unspecific Monooxygenase (HMR_2458), EC 1.14.14.1
   Oxygen + H+ + NADPH + Linoleate -> H2O + NADP+ + (9Z)-12,13-Epoxyoctadecenoic acid (12(13)-EpOME)  (endoplasmic reticulum)
   Genes: CYP3A43 or CYP2D6 or CYP3A5 or CYP2C18 or CYP2E1 or CYP2J2 or CYP19A1 or CYP1B1 or CYP2C9 or CYP2C8 or CYP1A1 or CYP1A2 or CYP4B1 or CYP2U1 or CYP3A4 or CYP3A7 or CYP2C19 or CYP2S1 or CYP4F11 or CYP4Z1 or CYP4F12 or CYP4X1 or CYP4F8 or CYP2B6 or CYP2F1 or CYP2A13 or CYP2A7 or CYP2A6

31. Microsomal Epoxide Hydrolase (RE3258R), EC 3.3.2.9
   H2O + (9Z)-12,13-Epoxyoctadecenoic acid (12(13)-EpOME) <-> 12,13-Hydroxyoctadec-9(Z)-Enoate  (endoplasmic reticulum)
   Genes: EPHX1
   Evidence: PMID 10933884

32. Glucuronosyltransferase (RE3260R), EC 2.4.1.17
   Uridine-5'-Diphosphate-Glucuronate + 12,13-Hydroxyoctadec-9(Z)-Enoate -> H+ + Uridine Diphosphate + 12-Hydroxy-13-O-D-Glucuronoside-Octadec-9Z-Enoate  (endoplasmic reticulum)
   Genes: UGT1A9 or UGT2B11 or UGT2B17 or UGT2B4 or UGT2B7 or UGT1A6 or UGT1A4 or UGT1A3 or UGT1A5 or UGT2B10 or UGT2B15 or UGT2B28 or UGT1A7 or UGT1A10 or UGT1A1
   Evidence: PMID 10933884

33. Glucuronosyltransferase (RE3264R), EC 2.4.1.17
   Uridine-5'-Diphosphate-Glucuronate + 12,13-Hydroxyoctadec-9(Z)-Enoate -> H+ + Uridine Diphosphate + 12-O-D-Glucuronoside-13-Hydroxyoctadec-9Z-Enoate  (endoplasmic reticulum)
   Genes: UGT1A9 or UGT2B11 or UGT2B17 or UGT2B4 or UGT2B7 or UGT1A6 or UGT1A4 or UGT1A3 or UGT1A5 or UGT2B10 or UGT2B15 or UGT2B28 or UGT1A7 or UGT1A10 or UGT1A1
   Evidence: PMID 10933884

Genes: EPHX2, EPHX1, UGT1A1, UGT1A9, UGT2B11, UGT2B17, UGT2B4, UGT2B7, UGT1A6, UGT1A4, UGT1A3, UGT1A5, UGT2B10, UGT2B15, UGT2B28, UGT1A7, UGT1A10, PTGS2, PTGS1, ALOX15, ALOX15B, GPX7, PRDX6, GPX8, GPX4, GPX2, GPX6, GPX3, GPX5, GPX1, CYP3A43, CYP2D6, CYP3A5, CYP2C18, CYP2E1, CYP2J2, CYP19A1, CYP1B1, CYP2C9, CYP2C8, CYP1A1, CYP1A2, CYP4B1, CYP2U1, CYP3A4, CYP3A7, CYP2C19, CYP2S1, CYP4F11, CYP4Z1, CYP4F12, CYP4X1, CYP4F8, CYP2B6, CYP2F1, CYP2A13, CYP2A7, CYP2A6